Automatic matches of the figure's words to Homo sapiens gene names (unchecked): STAT1, STAT3, SOCS1, JAK2, SOCS3

Caption: After invasion of the host cell, T gondii alters host signaling pathways and gene expression, antagonizing immune responses. STAT3 activated by IL-6 and IL-10 is associated with antagonizing host defense. T. gondii also directly activates STAT3 to antagonize the host immune response. T. gondii also upregulates SOCS3, which binds JAK-2 and inhibits the phosphorylation of STAT3. The depletion of SOCS3 enhanced T. gondii-induced STAT3 signaling, resulting in reduced levels of IL-12 and IFN-γ. Taken together, these results indicate that SOCS3 might have additional mechanisms to limit the phosphorylation of STAT3. In addition, T. gondii antagonizes IFN-γ production by interfering with NF-κB activation and STAT1 activation, which are inhibited by SOCS1
Paper: Exploring the potential of Toxoplasma gondii in drug development and as a delivery system. Chanjin Yoon, et al. Exp Mol Med. 2024 Feb;56(2). PMC10907749, F2
Pathway figure: Antagonizing the host immune response by T. gondii
